MNXR201251: reaction in the MetaNetX namespace

Reaction: NADH + 17beta-hydroxyandrost-4-ene-3,11-dione + H(+) = 11beta,17beta-dihydroxyandrost-4-ene-3-one + NAD(+)
Mass and charge balanced.
Compounds:
- NADH (MNXM10; chebi:57945), C21H27N7O14P2, charge -2, SMILES NC(=O)C1=CN([C@@H]2O[C@H](COP(=O)([O-])OP(=O)([O-])OC[C@H]3O[C@@H](N4C=NC5=C4N=CN=C5N)[C@H](O)[C@@H]3O)[C@@H](O)[C@H]2O)C=CC1
- 17beta-hydroxyandrost-4-ene-3,11-dione (MNXM13970; chebi:34133), C19H26O3, charge 0, SMILES C[C@]12CC(=O)[C@H]3[C@@H](CCC4=CC(=O)CC[C@@]43C)[C@@H]1CC[C@@H]2O
- H(+) (MNXM1; mnx:PROTON), H, charge 1, SMILES [H+]
- 11beta,17beta-dihydroxyandrost-4-ene-3-one (MNXM738759; chebi:81481), C19H28O3, charge 0, SMILES C[C@]12C[C@H](O)[C@H]3[C@@H](CCC4=CC(=O)CC[C@@]43C)[C@@H]1CC[C@@H]2O
- NAD(+) (MNXM8; chebi:57540), C21H26N7O14P2, charge -1, SMILES NC(=O)C1=CC=C[N+]([C@@H]2O[C@H](COP(=O)([O-])OP(=O)([O-])OC[C@H]3O[C@@H](N4C=NC5=C4N=CN=C5N)[C@H](O)[C@@H]3O)[C@@H](O)[C@H]2O)=C1

The same reaction in each source database:
- Rhea 69368: 11beta,17beta-dihydroxyandrost-4-ene-3-one + NAD(+) = 17beta-hydroxyandrost-4-ene-3,11-dione + NADH + H(+)
